Agmatine
Ovis aries, Comparative Toxicogenomics Database, MeSH D000376

Effects on cell and tissue processes:
- [bisphenol A results in increased agmatine biosynthetic process] which results in increased abundance of Agmatine, in Trophoblasts, Cell Line (PMID 29635046)
